HOOK1-TNFSF13B complex
Homo sapiens, CORUM

HOOK1 diminished angiogenesis progression in renal cell carcinoma via binding to TNFSF13B and promoting the degradation of TNFSF13B.

Synonyms: BAFF-HOOK1 complex
Functions: tumor necrosis factor-mediated signaling pathway; regulation of angiogenesis
Drugs: Belimumab is a human recombinant monoclonal antibody that inhibits TNFSF13B (BAFF). Belimumab inhibits VEGF secretion and angiogenesis induced by HOOK1 silencing, indicating that HOOK1-induced inhibition of RCC angiogenesis dependends on TNFSF13B (PMID: 37085921).
Cell line: HEK293 cells; OS-RC-2 cells; Caki-1 cells
Purification: anti tag coimmunoprecipitation; gst pull down
Reference: PMID 37085921

Subunits (2):
- TNFSF13B (TNF superfamily member 13b): Tumor necrosis factor ligand superfamily member 13B
- HOOK1 (hook microtubule tethering protein 1): Protein Hook homolog 1
